EC 6.3.4.21, nicotinate phosphoribosyltransferase (SABIO-RK enzyme)
Class: Ligases > Forming carbon-nitrogen bonds > Other carbon--nitrogen ligases

Reactions measured:
- Diphosphate + Nicotinate D-ribonucleotide <-> 5-Phospho-alpha-D-ribose 1-diphosphate + Nicotinate